5-amino-2-methylsulfanyl-4-(3-(2-morpholin-4-ylacetylamino)phenyl)thieno(2,3-d)pyrimidine-6-carboxylic acid tert-butylamide
Homo sapiens, Comparative Toxicogenomics Database, MeSH C526583

Interactions in context:
- [CGA protein mutant form binds to CGB1 protein binds to LHCGR protein binds to GNAS protein binds to GNB1 protein binds to GNG2 protein] which binds to 5-amino-2-methylsulfanyl-4-(3-(2-morpholin-4-ylacetylamino)phenyl)thieno(2,3-d)pyrimidine-6-carboxylic acid tert-butylamide (PMID 34552239)
